NAD(+) biosynthesis in Staphylococcus aureus (strain USA300)

Class: Cofactor biosynthesis

Sub-pathway: deamido-NAD(+) from nicotinate D-ribonucleotide
Step 1 of 1: Probable nicotinate-nucleotide adenylyltransferase, gene nadD (SAUSA300_1553), UniProt Q2FGD0, EC 2.7.7.18
  nicotinate beta-D-ribonucleotide + ATP + H(+) = deamido-NAD(+) + diphosphate [RHEA:22860]
  Evidence for the pathway: by sequence model

Sub-pathway: NAD(+) from deamido-NAD(+) (ammonia route)
Step 1 of 1: NH(3)-dependent NAD(+) synthetase, gene nadE (SAUSA300_1893), UniProt Q2FFI3, EC 6.3.1.5
  deamido-NAD(+) + NH4(+) + ATP = AMP + diphosphate + NAD(+) + H(+) [RHEA:21188]
  Evidence for the pathway: by sequence model
